NAD biosynthesis III

Organism: Homo sapiens
Source: HumanCyc (Pathway Commons 12)

Steps in order:

1. 5-phospho-alpha-D-ribose 1-diphosphate + nicotinamide + H+ → beta-nicotinamide D-ribonucleotide + diphosphate
nicotinamide + H+ + 5-phospho-alpha-D-ribose 1-diphosphate -> diphosphate + beta-nicotinamide D-ribonucleotide
Takes place in: cytosol
Catalyst: Nampt (EC 2.4.2.12)
Followed by: step 2

2. beta-nicotinamide D-ribonucleotide + ATP + H+ → NAD+ + diphosphate
ATP + H+ + beta-nicotinamide D-ribonucleotide -> diphosphate + NAD+
Takes place in: cytosol
Catalyst: Nicotinamide mononucleotide adenylyltransferase 2 (NMNAT2) | PNAT-3 (NMNAT3) | Nicotinamide mononucleotide adenylyltransferase 1 (NMNAT1) (EC 2.7.7.1)

Genes (4): NAMPT, NMNAT1, NMNAT2, NMNAT3